Curated chemical-gene interactions, Comparative Toxicogenomics Database
Organism: Caenorhabditis elegans

Effects on cell and tissue processes:
- the compound results in increased negative regulation of pinocytosis, in Body Regions (PMID 31369748)

Compound: 2-(4-morpholinyl)-8-phenyl-4H-1-benzopyran-4-one (MeSH C085911)
